(1-pentyl-1H-indol-3-yl)(2,2,3,3-tetramethylcyclopropyl)methanone
Homo sapiens, Comparative Toxicogenomics Database, MeSH C586710

(1-pentyl-1H-indol-3-yl)(2,2,3,3-tetramethylcyclopropyl)methanone results in increased activity of protein:
- CASP9 (PMID 31730886)

(1-pentyl-1H-indol-3-yl)(2,2,3,3-tetramethylcyclopropyl)methanone results in increased expression of mRNA:
- HSPA5 (PMID 30502353)

Interactions in context:
- benzyloxycarbonylvalyl-alanyl-aspartyl fluoromethyl ketone inhibits the reaction [(1-pentyl-1H-indol-3-yl)(2,2,3,3-tetramethylcyclopropyl)methanone results in increased activity of CASP9 protein] (PMID 31730886)
- (1-pentyl-1H-indol-3-yl)(2,2,3,3-tetramethylcyclopropyl)methanone binds to and results in increased activity of CNR1 protein (PMID 28496039)
- (1-pentyl-1H-indol-3-yl)(2,2,3,3-tetramethylcyclopropyl)methanone inhibits the reaction [3-(2-hydroxy-4-(1,1-dimethylheptyl)phenyl)-4-(3-hydroxypropyl)cyclohexanol binds to and results in increased activity of CNR1 protein] (PMID 27429655)
- (1-pentyl-1H-indol-3-yl)(2,2,3,3-tetramethylcyclopropyl)methanone inhibits the reaction [[3-(2-hydroxy-4-(1,1-dimethylheptyl)phenyl)-4-(3-hydroxypropyl)cyclohexanol binds to and results in increased activity of CNR1 protein] inhibits the reaction [Colforsin results in increased chemical synthesis of Cyclic AMP]] (PMID 27429655)
- (1-pentyl-1H-indol-3-yl)(2,2,3,3-tetramethylcyclopropyl)methanone inhibits the reaction [3-(2-hydroxy-4-(1,1-dimethylheptyl)phenyl)-4-(3-hydroxypropyl)cyclohexanol binds to CNR1 protein] (PMID 28087785)
- (1-pentyl-1H-indol-3-yl)(2,2,3,3-tetramethylcyclopropyl)methanone metabolite binds to and results in increased activity of CNR1 protein (PMID 28496039)
- (1-pentyl-1H-indol-3-yl)(2,2,3,3-tetramethylcyclopropyl)methanone metabolite inhibits the reaction [3-(2-hydroxy-4-(1,1-dimethylheptyl)phenyl)-4-(3-hydroxypropyl)cyclohexanol binds to CNR1 protein] (PMID 28087785)
- (1-pentyl-1H-indol-3-yl)(2,2,3,3-tetramethylcyclopropyl)methanone metabolite promotes the reaction [CNR1 protein binds to Guanosine 5'-O-(3-Thiotriphosphate)] (PMID 28087785)
- (1-pentyl-1H-indol-3-yl)(2,2,3,3-tetramethylcyclopropyl)methanone promotes the reaction [CNR1 protein binds to Guanosine 5'-O-(3-Thiotriphosphate)] (PMID 28087785)
- (1-pentyl-1H-indol-3-yl)(2,2,3,3-tetramethylcyclopropyl)methanone binds to and results in increased activity of CNR2 protein (PMID 27194477)
- (1-pentyl-1H-indol-3-yl)(2,2,3,3-tetramethylcyclopropyl)methanone inhibits the reaction [3-(2-hydroxy-4-(1,1-dimethylheptyl)phenyl)-4-(3-hydroxypropyl)cyclohexanol binds to and results in increased activity of CNR2 protein] (PMID 27429655)
- (1-pentyl-1H-indol-3-yl)(2,2,3,3-tetramethylcyclopropyl)methanone inhibits the reaction [[3-(2-hydroxy-4-(1,1-dimethylheptyl)phenyl)-4-(3-hydroxypropyl)cyclohexanol binds to and results in increased activity of CNR2 protein] inhibits the reaction [Colforsin results in increased chemical synthesis of Cyclic AMP]] (PMID 27429655)
- (1-pentyl-1H-indol-3-yl)(2,2,3,3-tetramethylcyclopropyl)methanone inhibits the reaction [3-(2-hydroxy-4-(1,1-dimethylheptyl)phenyl)-4-(3-hydroxypropyl)cyclohexanol binds to CNR2 protein] (PMID 28087785)
- (1-pentyl-1H-indol-3-yl)(2,2,3,3-tetramethylcyclopropyl)methanone metabolite inhibits the reaction [3-(2-hydroxy-4-(1,1-dimethylheptyl)phenyl)-4-(3-hydroxypropyl)cyclohexanol binds to CNR2 protein] (PMID 28087785)
- (1-pentyl-1H-indol-3-yl)(2,2,3,3-tetramethylcyclopropyl)methanone metabolite promotes the reaction [CNR2 protein binds to Guanosine 5'-O-(3-Thiotriphosphate)] (PMID 28087785)
- (1-pentyl-1H-indol-3-yl)(2,2,3,3-tetramethylcyclopropyl)methanone promotes the reaction [CNR2 protein binds to Guanosine 5'-O-(3-Thiotriphosphate)] (PMID 28087785)
- (1-pentyl-1H-indol-3-yl)(2,2,3,3-tetramethylcyclopropyl)methanone inhibits the reaction [lysophosphatidylinositol binds to and results in increased activity of GPR55 protein] (PMID 27429655)
- Acetylcysteine inhibits the reaction [(1-pentyl-1H-indol-3-yl)(2,2,3,3-tetramethylcyclopropyl)methanone results in increased expression of HSPA5 mRNA] (PMID 30502353)
- methyl-beta-cyclodextrin inhibits the reaction [(1-pentyl-1H-indol-3-yl)(2,2,3,3-tetramethylcyclopropyl)methanone results in increased expression of HSPA5 mRNA] (PMID 30502353)

Effects on cell and tissue processes:
- (1-pentyl-1H-indol-3-yl)(2,2,3,3-tetramethylcyclopropyl)methanone results in decreased cellular metabolic process, in Placenta, Trophoblasts, Cell Line, Tumor (PMID 31730886)
- (1-pentyl-1H-indol-3-yl)(2,2,3,3-tetramethylcyclopropyl)methanone results in increased cysteine-type endopeptidase activity, in Placenta, Trophoblasts, Cell Line, Tumor (PMID 31730886)
- AM 281 inhibits the reaction [(1-pentyl-1H-indol-3-yl)(2,2,3,3-tetramethylcyclopropyl)methanone results in increased cysteine-type endopeptidase activity], in Placenta, Trophoblasts, Cell Line, Tumor (PMID 31730886)
- [(1-pentyl-1H-indol-3-yl)(2,2,3,3-tetramethylcyclopropyl)methanone binds to and results in increased activity of CNR2 protein] which results in increased desensitization of G protein-coupled receptor signaling pathway by arrestin, in CHO Cells (PMID 27194477)
- (1-pentyl-1H-indol-3-yl)(2,2,3,3-tetramethylcyclopropyl)methanone inhibits the reaction [[lysophosphatidylinositol binds to and results in increased activity of GPR55 protein] which results in increased desensitization of G protein-coupled receptor signaling pathway by arrestin], in CHO Cells (PMID 27429655)
- [(1-pentyl-1H-indol-3-yl)(2,2,3,3-tetramethylcyclopropyl)methanone results in increased negative regulation of mitotic cell cycle] which results in increased G2/M transition of mitotic cell cycle, in Placenta, Trophoblasts, Cell Line, Tumor (PMID 31730886)
- (1-pentyl-1H-indol-3-yl)(2,2,3,3-tetramethylcyclopropyl)methanone results in increased glutathione metabolic process, in Decidua, Fibroblasts, Cells, Cultured (PMID 30502353)
- [(1-pentyl-1H-indol-3-yl)(2,2,3,3-tetramethylcyclopropyl)methanone results in increased glutathione metabolic process] which results in increased abundance of Glutathione, in Decidua, Fibroblasts, Cells, Cultured (PMID 30502353)
- AM 281 inhibits the reaction [(1-pentyl-1H-indol-3-yl)(2,2,3,3-tetramethylcyclopropyl)methanone results in increased glutathione metabolic process], in Decidua, Fibroblasts, Cells, Cultured (PMID 30502353)
- AM 281 inhibits the reaction [[(1-pentyl-1H-indol-3-yl)(2,2,3,3-tetramethylcyclopropyl)methanone results in increased glutathione metabolic process] which results in increased abundance of Glutathione], in Decidua, Fibroblasts, Cells, Cultured (PMID 30502353)
- (1-pentyl-1H-indol-3-yl)(2,2,3,3-tetramethylcyclopropyl)methanone results in increased mitochondrial depolarization, in Placenta, Trophoblasts, Cell Line, Tumor, Mitochondrial Membranes (PMID 31730886)
- [(1-pentyl-1H-indol-3-yl)(2,2,3,3-tetramethylcyclopropyl)methanone results in increased negative regulation of mitotic cell cycle] which results in decreased mitotic S phase, in Placenta, Trophoblasts, Cell Line, Tumor (PMID 31730886)
- (1-pentyl-1H-indol-3-yl)(2,2,3,3-tetramethylcyclopropyl)methanone results in increased negative regulation of mitotic cell cycle, in Placenta, Trophoblasts, Cell Line, Tumor (PMID 31730886)
- (1-pentyl-1H-indol-3-yl)(2,2,3,3-tetramethylcyclopropyl)methanone results in increased positive regulation of ATP biosynthetic process, in Decidua, Fibroblasts, Cells, Cultured (PMID 30502353)
- (1-pentyl-1H-indol-3-yl)(2,2,3,3-tetramethylcyclopropyl)methanone analog results in decreased positive regulation of cell division, in Lymphocytes, Cells, Cultured (PMID 25792264)
- (1-pentyl-1H-indol-3-yl)(2,2,3,3-tetramethylcyclopropyl)methanone results in increased positive regulation of cell population proliferation, in Decidua, Fibroblasts, Cells, Cultured (PMID 30502353)
- (1-pentyl-1H-indol-3-yl)(2,2,3,3-tetramethylcyclopropyl)methanone results in increased positive regulation of reactive oxygen species biosynthetic process, in Decidua, Fibroblasts, Cells, Cultured (PMID 30502353)
- Acetylcysteine inhibits the reaction [(1-pentyl-1H-indol-3-yl)(2,2,3,3-tetramethylcyclopropyl)methanone results in increased positive regulation of reactive oxygen species biosynthetic process], in Decidua, Fibroblasts, Cells, Cultured (PMID 30502353)
- methyl-beta-cyclodextrin inhibits the reaction [(1-pentyl-1H-indol-3-yl)(2,2,3,3-tetramethylcyclopropyl)methanone results in increased positive regulation of reactive oxygen species biosynthetic process], in Decidua, Fibroblasts, Cells, Cultured (PMID 30502353)
- (1-pentyl-1H-indol-3-yl)(2,2,3,3-tetramethylcyclopropyl)methanone results in increased positive regulation of response to endoplasmic reticulum stress, in Decidua, Fibroblasts, Cells, Cultured (PMID 30502353)
- Acetylcysteine inhibits the reaction [(1-pentyl-1H-indol-3-yl)(2,2,3,3-tetramethylcyclopropyl)methanone results in increased positive regulation of response to endoplasmic reticulum stress], in Decidua, Fibroblasts, Cells, Cultured (PMID 30502353)
- methyl-beta-cyclodextrin inhibits the reaction [(1-pentyl-1H-indol-3-yl)(2,2,3,3-tetramethylcyclopropyl)methanone results in increased positive regulation of response to endoplasmic reticulum stress], in Decidua, Fibroblasts, Cells, Cultured (PMID 30502353)
